Organism: Homo sapiens
Assembly: Heterodimer

Components:
SFPQ (Splicing factor, proline- and glutamine-rich, UniProt P23246), 1 copy
NONO (Non-POU domain-containing octamer-binding protein, UniProt Q15233), 1 copy

hu.MAP: huMAP3_09275.1, huMAP3_02877.1
Evidence: physical interaction evidence used in manual assertion (ECO:0000353); wwpdb:6WMZ
References: PMID 22416126, PMID 35886974

Complex: SFPQ-NONO RNA-binding complex
Complex Portal accession: CPX-7765

RNA-binding complex which is a core component of paraspeckles, discrete subnuclear bodies in the interchromatin nucleoplasmic space, often located adjacent to nuclear specks. Biogenesis and structural integrity of paraspeckles mainly depend on the interaction of NONO, SFPQ, and PSPC1 homo/heterodimers with the long non-coding RNA nuclear-enriched autosomal non-coding transcripts (NEAT1). The complex plays a role in several nuclear processes, such as pre-mRNA splicing, DNA repair, and transcriptional regulation

Properties: The interaction interface is distributed in an extended manner throughout both proteins, with multiple domains contributing to dimer formation.. The heterodimer is a pseudosymmetrical dimer, with the second RRM domain (RRM2), NOPS, and coiled-coiled domains of each protein providing the major dimerization interface through largely hydrophobic interactions, SFPQ and NONO proteins form an extensively intertwined dimer with a right-handed anti-parallel coiled-coil region.

Gene Ontology: paraspeckles (GO:0042382); RNA polymerase II transcription regulator complex (GO:0090575); RNA binding (GO:0003723)